MNXR158864: Alpha-Amylase

Reaction: maltoheptaose (MNXM1092276) + H2O (WATER) = alpha-maltohexaose (MNXM1093344) + beta-D-fructose (MNXM1364098)
Mass and charge balanced.

The same reaction in each source database:
- BiGG HMR_8572 (Alpha-Amylase): D-Fructose + Maltohexaose = H2O H2O + Maltoheptaose
